Enrichment in multiple cancer-associated networks in breast cancer
Integrated Transcriptome and Pathway Analyses Revealed Multiple Activated Pathways in Breast Cancer. Radhakrishnan Vishnubalaji, et al. Front Oncol. 2019;9:910. PMC6759650, Figure 5

Enrichment in multiple cancer-associated networks in breast cancer. (A) Illustration of the “Cellular Development, Cellular Growth, and Proliferation, Digestive System Development and Function” network, “Cell cycle progression, (B) Cell proliferation of breast cancer cell lines”, and (C) “metabolism of DNA” functional networks based on IPA predicted activation state and subsequent effect on cellular functionality. Figure legend illustrate the relationship between molecules within the network and their activation state. Red color indicates activation while blue color indicate suppression.

Automatic matches of the figure's words to Homo sapiens gene names (unchecked): KRT19, UBE2T, KRT18, HMGN1, RET, TFF1, SHANK2, SCUBE2, TFAP2C, XBP1, ATAD2, TSKU, GREB1, ESR1, CELSR2, FOXA1, COBL, PRR15L, FKBP4, FMN1, SLC7A2, CITED1, TTC9, CENPU, ZNF703, GPAM, PKIB, ATF6
